hsa-miR-323a-5p
Homo sapiens, DIANA-TarBase

Experimentally supported targets (103):
- UBALD2 (UBA like domain containing 2)
- NFIC (nuclear factor I C)
- TM4SF1 (transmembrane 4 L six family member 1)
- OTUD5 (OTU deubiquitinase 5)
- ERRFI1 (ERBB receptor feedback inhibitor 1)
- DHX16 (DEAH-box helicase 16)
- ANPEP (alanyl aminopeptidase, membrane)
- PPP1R12A (protein phosphatase 1 regulatory subunit 12A)
- CAND1 (cullin associated and neddylation dissociated 1)
- NFIX (nuclear factor I X)
- NKD2 (NKD inhibitor of Wnt signaling pathway 2)
- MBD6 (methyl-CpG binding domain protein 6)
- GLCCI1 (glucocorticoid induced 1)
- WWP2 (WW domain containing E3 ubiquitin protein ligase 2)
- SEC23A (SEC23 homolog A, COPII component)
- TSC22D1 (TSC22 domain family member 1)
- MTCH1 (mitochondrial carrier 1)
- TTI1 (TELO2 interacting protein 1)
- TRPC4AP (transient receptor potential cation channel subfamily C member 4 associated protein)
- PLXNA3 (plexin A3)
- CPA2 (carboxypeptidase A2)
- GUCD1 (guanylyl cyclase domain containing 1)
- ATXN2L (ataxin 2 like)
- SACM1L (SAC1 like phosphatidylinositide phosphatase)
- CELSR3 (cadherin EGF LAG seven-pass G-type receptor 3)
- RPL7A (ribosomal protein L7a)
- ARF3 (ARF GTPase 3)
- WASF2 (WASP family member 2)
- TPT1 (tumor protein, translationally-controlled 1)
- IKZF5 (IKAROS family zinc finger 5)
- C11orf24 (chromosome 11 open reading frame 24)
- ZDHHC9 (zDHHC palmitoyltransferase 9)
- FASTKD5 (FASTK mitochondrial RNA regulator 5)
- ARF6 (ARF GTPase 6)
- ZFY (zinc finger protein Y-linked)
- C14orf119 (chromosome 14 open reading frame 119)
- CHD4 (chromodomain helicase DNA binding protein 4)
- MEF2D (myocyte enhancer factor 2D)
- BECN1 (beclin 1)
- MLLT10 (MLLT10 histone lysine methyltransferase DOT1L cofactor)
- PRPS2 (phosphoribosyl pyrophosphate synthetase 2)
- PDPK1 (3-phosphoinositide dependent protein kinase 1)
- CD44 (CD44 molecule (IN blood group))
- DYNC1H1 (dynein cytoplasmic 1 heavy chain 1)
- FTL (ferritin light chain)
- WBP11 (WW domain binding protein 11)
- ASXL3 (ASXL transcriptional regulator 3)
- NTN4 (netrin 4)
- TMBIM6 (transmembrane BAX inhibitor motif containing 6)
- PCGF1 (polycomb group ring finger 1)
- MUC6 (mucin 6, oligomeric mucus/gel-forming (gene/pseudogene))
- SEC24A (SEC24 homolog A, COPII component)
- RBM26 (RNA binding motif protein 26)
- CD68 (CD68 molecule)
- GLB1L2 (galactosidase beta 1 like 2)
- PLAGL1 (PLAG1 like zinc finger 1)
- TTK (TTK protein kinase)
- TNFRSF1A (TNF receptor superfamily member 1A)
- SBF2 (SET binding factor 2)
- TMEM123 (transmembrane protein 123)
- OLFM4 (olfactomedin 4)
- PSKH1 (protein serine kinase H1)
- CHGB (chromogranin B)
- PUM2 (pumilio RNA binding family member 2)
- FURIN (furin, paired basic amino acid cleaving enzyme)
- JAK1 (Janus kinase 1)
- ATF6 (activating transcription factor 6)
- NOC3L (NOC3 like DNA replication regulator)
- CHD1 (chromodomain helicase DNA binding protein 1)
- MCL1 (MCL1 apoptosis regulator, BCL2 family member)
- SPRY4 (sprouty RTK signaling antagonist 4)
- CASP7 (caspase 7)
- HUWE1 (HECT, UBA and WWE domain containing E3 ubiquitin protein ligase 1)
- JUNB (JunB proto-oncogene, AP-1 transcription factor subunit)
- EXT1 (exostosin glycosyltransferase 1)
- TUBB4B (tubulin beta 4B class IVb)
- TRIM25 (tripartite motif containing 25)
- RAB13 (RAB13, member RAS oncogene family)
- COX7A2L (cytochrome c oxidase subunit 7A2 like)
- NONO (non-POU domain containing octamer binding)
- ASAP2 (ArfGAP with SH3 domain, ankyrin repeat and PH domain 2)
- AXL (AXL receptor tyrosine kinase)
- CBX6 (chromobox 6)
- SEMA4C (semaphorin 4C)
- GIGYF1 (GRB10 interacting GYF protein 1)
- NDUFV1 (NADH:ubiquinone oxidoreductase core subunit V1)
- RPS2 (ribosomal protein S2)
- ISG20L2 (interferon stimulated exonuclease gene 20 like 2)
- PGM2L1 (phosphoglucomutase 2 like 1)
- MAPK1 (mitogen-activated protein kinase 1)
- PKN2 (protein kinase N2)
- SOS1 (SOS Ras/Rac guanine nucleotide exchange factor 1)
- TBC1D9 (TBC1 domain family member 9)
- NUP153 (nucleoporin 153)
- TMOD1 (tropomodulin 1)
- SMARCD1 (SWI/SNF related BAF chromatin remodeling complex subunit D1)
- ZNF281 (zinc finger protein 281)
- ARFGEF1 (ARF guanine nucleotide exchange factor 1)
- RASA1 (RAS p21 protein activator 1)
- HSP90AB1 (heat shock protein 90 alpha family class B member 1)
- NUP35 (nucleoporin 35)
- APH1A (aph-1A gamma-secretase subunit)
- LARP1 (La ribonucleoprotein 1, translational regulator)
